Benzo(a)pyrene
Lumbriculus variegatus, Comparative Toxicogenomics Database, MeSH D001564

Benzo(a)pyrene results in increased expression of mRNA:
- CRYAB, CTSL, GPX3, H3F3B, SLC48A1, TMSB, YWHAB.L (PMID 23178640)

Benzo(a)pyrene results in decreased expression of mRNA:
- DDAH1, ENDOU, PRSS1, SCD5, TPSB2 (PMID 23178640)
